GAPDHP71 (Homo sapiens): relations recorded in Comparative Toxicogenomics Database

GAPDHP71 is affected by sodium arsenite [PMID 34032870].